Pathway figure: Systemic imbalance of prooxidants vs
Paper: The Role of Na/K-ATPase Signaling in Oxidative Stress Related to Obesity and Cardiovascular Disease. Krithika Srikanthan, et al. Molecules. 2016 Sep;21(9):1172. PMC5642908, F3

Caption: Systemic imbalance of prooxidants vs. antioxidants in obesity. Sources of ROS in the obese state, including the Na/K-ATPase/Src signaling pathway, engage in a positive feedback loop to produce more ROS, in a setting of limited antioxidant capacity, thereby worsening the existing obesity and comorbid conditions.
